# UPF0176 protein
KEGG ortholog K07146

Functional classification
KEGG Orthology (KO) > Not Included in Pathway or Brite > Poorly characterized > General function prediction only

Genes in model organisms
Escherichia coli K-12 MG1655: trhO
Bacillus subtilis subsp. subtilis 168: ybfQ
Pseudomonas aeruginosa PAO1: PA0858
Synechocystis sp. PCC 6803: sll0765

Cross-references
COG: COG1054
